# (R)-3-(Indol-3-yl)-2-oxobutyrate
KEGG compound C21289
Also called: (R)-3-(Indol-3-yl)-2-oxobutanoate; (R)-beta-Methylindolepyruvate

Properties:
Formula: C12H11NO3
Exact mass: 217.0739
Mol weight: 217.22

Reactions:
S-Adenosyl-L-methionine + Indolepyruvate <=> S-Adenosyl-L-homocysteine + (R)-3-(Indol-3-yl)-2-oxobutyrate (R01972, EC 2.1.1.47)
(2S,3R)-2-Hydroxy-3-(indol-3-yl)butanoate + NAD+ <=> (R)-3-(Indol-3-yl)-2-oxobutyrate + NADH + H+ (R11336, EC 1.1.1.397)

Cross-references:
PubChem: 318172269
